Pathway figure: Additional differentially expressed pathways in LGG stratified by WWOX/HIF1A ratio
Paper: Prognostic Significance of WWOX/HIF1A Ratio in Cancer Subtypes: Insights into Metabolism, ECM, and EMT. Izabela Baryła, et al. Biology (Basel). 2025 Sep;14(9). PMC12467568, F26
Candidate Homo sapiens genes, from OCR of the figure and alias matching: TNF, TRADD, CYLD, IL15, ITCH, FADD, CASP3, NOD2, XIAP, MLKL, SELE

Caption: Additional differentially expressed pathways in LGG stratified by WWOX/HIF1A ratio. This figure further details pathways associated with prognosis in LGG, highlighting the role of energy metabolism, apoptosis, and immune signalling in determining clinical outcomes. Yellow denotes good prognosis, pink denotes poor prognosis, and green indicates genes with unchanged expression
